OR52I1 (olfactory receptor, family 52, subfamily I, member 1)
Signalling relations curated in SPIKE. Organism: Homo sapiens.

- Member of: Olfactory receptors-F52 (family)